MNXR144811: Unbranched, D-alanine lipoteichoic acid synthesis

Reaction: Unbranched, D-alanine lipoteichoic acid = 5.37e-05 Myristoyllipoteichoic acid (n=24), linked, D-alanine substituted + 5.32e-05 Palmitoyllipoteichoic acid (n=24), linked, D-alanine substituted + 5.27e-05 Stearoyllipoteichoic acid (n=24), linked, D-alanine substituted
Not balanced or not checked.

The same reaction in each source database:
- ModelSEED rxn12480 (Unbranched, D-alanine lipoteichoic acid synthesis): 5.32e-05 Palmitoyllipoteichoic acid (n=24), linked, D-alanine substituted + 5.37e-05 Myristoyllipoteichoic acid (n=24), linked, D-alanine substituted + 5.27e-05 Stearoyllipoteichoic acid (n=24), linked, D-alanine substituted = Unbranched, D-alanine lipoteichoic acid
